A compound

Properties
* Formula: C6H8N2O4
* Exact mass: 172.0484
* Mol weight: 172.14

Reactions
* O-Acetyl-L-serine + Isoxazolin-5-one <=> this compound + Acetate (R10840, EC 2.5.1.119)

Name of this compound: 3-(5-Oxoisoxazolin-4-yl)-L-alanine
KEGG compound C20893
Also called: beta-(Isoxazolin-5-on-4-yl)-L-alanine

Cross-references
* PubChem: 254741356
